USP17L1 (Homo sapiens): relations recorded in Comparative Toxicogenomics Database

USP17L1 is affected by benzo[a]pyrene [PMID 30453624]; triphenyltin analog [PMID 31634547].